# SRD5A1
Organism: Homo sapiens
Protein name: 3-oxo-5-alpha-steroid 4-dehydrogenase 1

Receptors in cell-cell communication lists:
AR (Androgen receptor): listed by OmniPath ligrecextra